HPr
Lacticaseibacillus casei, iPTMnet

Note: the organism is that of the substrates

Substrates (phosphorylation sites) (1):
- sorA: H8 (UniProt); PMID 10613875
